4-(2-phenyl-5,7-bis(trifluoromethyl)pyrazolo(1,5-a)pyrimidin-3-yl)phenol
Danio rerio, Comparative Toxicogenomics Database, MeSH C556295

4-(2-phenyl-5,7-bis(trifluoromethyl)pyrazolo(1,5-a)pyrimidin-3-yl)phenol results in decreased activity of protein:
- esr1, esr2a, esr2b (PMID 25106122)

Effects on cell and tissue processes:
- 4-(2-phenyl-5,7-bis(trifluoromethyl)pyrazolo(1,5-a)pyrimidin-3-yl)phenol inhibits the reaction [bisphenol A affects growth plate cartilage chondrocyte development], in Embryo, Nonmammalian, Facial Bones (PMID 33548570)
